ethephon
Homo sapiens, Comparative Toxicogenomics Database, MeSH C005073

Interactions in context:
- ethephon binds to and results in decreased activity of BCHE protein (PMID 23410221)
